A biochemical reaction

[Equation]
cis-4-Hydroxycyclohexane-1-carboxylate + NAD+ <=> 4-Oxocyclohexanecarboxylate + NADH + H+

[Compounds]
* NAD+ (C00003, C21H28N7O14P2)
* NADH (C00004, C21H29N7O14P2)
* H+ (C00080, H)
* 4-Oxocyclohexanecarboxylate (C03767, C7H10O3)
* cis-4-Hydroxycyclohexane-1-carboxylate (C22885, C7H12O3)

[Pathways]
* Benzoate degradation (map00362)
* Microbial metabolism in diverse environments (map01120)

This reaction is cis-4-hydroxycyclohexane-1-carboxylate:NAD+ 4-oxidoreductase.
KEGG reaction R13283

[Enzymes]
* cis-4-hydroxycyclohexanecarboxylate dehydrogenase (EC 1.1.1.438)

[Orthologs]
* cis-4-hydroxycyclohexanecarboxylate dehydrogenase (chcB2, K27499)

[References]
* Yamamoto T et al. Identification and characterization of a chc gene cluster responsible for the aromatization pathway of cyclohexanecarboxylate degradation in Sinomonas cyclohexanicum ATCC 51369. J Biosci Bioeng 132:621-629 (2021) PMID:34583900
